Leukotriene C4 biosynthesis in Homo sapiens (Human)

Class: Lipid metabolism

Member: Leukotriene C4 synthase, gene LTC4S, UniProt Q16873, EC 4.4.1.20, 2.5.1.-
  leukotriene A4 + glutathione => leukotriene C4 [RHEA:17617] PMID:23409838, PMID:27365393, PMID:27791009, PMID:7937884, PMID:9153254
  (13S,14S)-epoxy-(4Z,7Z,9E,11E,16Z,19Z)-docosahexaenoate + glutathione => (13R)-S-glutathionyl-(14S)-hydroxy-(4Z,7Z,9E,11E,16Z,19Z)-docosahexaenoate [RHEA:53508] PMID:27791009
  Regulation: Inhibited by MK886.
  Location: Nucleus outer membrane; Multi-pass membrane protein. Endoplasmic reticulum membrane; Multi-pass membrane protein. Nucleus membrane; Multi-pass membrane protein
  Function: Catalyzes the conjugation of leukotriene A4 with reduced glutathione (GSH) to form leukotriene C4 with high specificity (PubMed:23409838, PubMed:27365393, PubMed:27791009, PubMed:7937884, PubMed:9153254). Can also catalyze the transfer of a glutathionyl group from glutathione (GSH) to 13(S),14(S)-epoxy-docosahexaenoic acid to form maresin conjugate in tissue regeneration 1 (MCTR1), a bioactive lipid mediator that possess potent anti-inflammatory and proresolving actions (PubMed:27791009).
  Evidence for the pathway: curator inference
Member: Glutathione S-transferase 3, mitochondrial, gene MGST3, UniProt O14880, EC 2.5.1.-, 1.11.1.-, 4.4.1.20
  leukotriene A4 + glutathione => leukotriene C4 [RHEA:17617] PMID:9278457
  15-deoxy-Delta(12,14)-prostaglandin J2 + glutathione => 15-deoxy-Delta(12,14)-prostaglandin J2-S-(R)-glutathione [RHEA:75963] PMID:36370807
  (5S)-hydroperoxy-(6E,8Z,11Z,14Z)-eicosatetraenoate + 2 glutathione => (5S)-hydroxy-(6E,8Z,11Z,14Z)-eicosatetraenoate + glutathione disulfide + H2O [RHEA:48620] PMID:9278457
  Location: Mitochondrion outer membrane; Multi-pass membrane protein
  Function: Displays both glutathione S-transferase and glutathione peroxidase activities toward oxyeicosanoids, as part of cellular detoxification as well as synthesis of bioactive metabolites (PubMed:36370807, PubMed:9278457). Catalyzes conjugate addition of reduced glutathione to the alpha, beta-unsaturated C=C carbonyl group of eisosanoids such as leukotriene A4 and 15-deoxy-Delta12,14-prostaglandin J2 to form GSH adducts relevant to the inflammatory response (PubMed:36370807, PubMed:9278457). Catalyzes glutathione-dependent reduction of eicosanoid peroxides to yield the corresponding eicosanoid hydroxides (PubMed:9278457).
  Evidence for the pathway: curator inference (PMID:9278457)
Member: Phospholipase A2 group V, gene PLA2G5, UniProt P39877, EC 3.1.1.4
  a 1,2-diacyl-sn-glycero-3-phosphocholine + H2O => a 1-acyl-sn-glycero-3-phosphocholine + a fatty acid + H(+) [RHEA:15801] PMID:23533611, PMID:8300559
  1-hexadecanoyl-2-(9Z-octadecenoyl)-sn-glycero-3-phosphocholine + H2O => 1-hexadecanoyl-sn-glycero-3-phosphocholine + (9Z)-octadecenoate + H(+) [RHEA:38779] PMID:23533611, PMID:8300559
  1-hexadecanoyl-2-(5Z,8Z,11Z,14Z-eicosatetraenoyl)-sn-glycero-3-phosphocholine + H2O => 1-hexadecanoyl-sn-glycero-3-phosphocholine + (5Z,8Z,11Z,14Z)-eicosatetraenoate + H(+) [RHEA:40427] PMID:23533611, PMID:8300559
  1-hexadecanoyl-2-(9Z,12Z-octadecadienoyl)-sn-glycero-3-phosphoethanolamine + H2O => 1-hexadecanoyl-sn-glycero-3-phosphoethanolamine + (9Z,12Z)-octadecadienoate + H(+) [RHEA:40815] PMID:14998370
  1-hexadecanoyl-2-(5Z,8Z,11Z,14Z-eicosatetraenoyl)-sn-glycero-3-phosphoethanolamine + H2O => 1-hexadecanoyl-sn-glycero-3-phosphoethanolamine + (5Z,8Z,11Z,14Z)-eicosatetraenoate + H(+) [RHEA:40431] PMID:8300559
  1-octadecanoyl-2-(5Z,8Z,11Z,14Z-eicosatetraenoyl)-sn-glycero-3-phospho-(1D-myo-inositol) + H2O => 1-octadecanoyl-sn-glycero-3-phospho-(1D-myo-inositol) + (5Z,8Z,11Z,14Z)-eicosatetraenoate + H(+) [RHEA:41215] PMID:8300559
  1-hexadecanoyl-2-(9Z-octadecenoyl)-sn-glycero-3-phosphoglycerol + H2O => 1-hexadecanoyl-sn-glycero-3-phosphoglycerol + (9Z)-octadecenoate + H(+) [RHEA:44524]
  N-hexadecanoyl-1,2-di-(9Z-octadecenoyl)-sn-glycero-3-phosphoethanolamine + H2O => N-hexadecanoyl-1-(9Z-octadecenoyl)-sn-glycero-3-phosphoethanolamine + (9Z)-octadecenoate + H(+) [RHEA:45424] PMID:14998370
  1'-[1,2-di-(9Z-octadecenoyl)-sn-glycero-3-phospho]-3'-[1-(9Z-octadecenoyl)-sn-glycero-3-phospho]-glycerol + H2O => 1',3'-bis-[1-(9Z-octadecenoyl)-sn-glycero-3-phospho]-glycerol + (9Z)-octadecenoate + H(+) [RHEA:40467] PMID:23533611
  1',3'-bis[1,2-di-(9Z-octadecenoyl)-sn-glycero-3-phospho]-glycerol + H2O => 1'-[1,2-di-(9Z-octadecenoyl)-sn-glycero-3-phospho]-3'-[1-(9Z-octadecenoyl)-sn-glycero-3-phospho]-glycerol + (9Z)-octadecenoate + H(+) [RHEA:40463] PMID:23533611
  Cofactors: Ca(2+)
  Regulation: Activated by cardiolipin.
  Location: Secreted. Cell membrane. Cytoplasmic vesicle, phagosome. Recycling endosome. Golgi apparatus, cis-Golgi network. Golgi apparatus, trans-Golgi network
  Function: Secretory calcium-dependent phospholipase A2 that primarily targets extracellular phospholipids (PubMed:8300559). Hydrolyzes the ester bond of the fatty acyl group attached at sn-2 position of phospholipids (phospholipase A2 activity), preferentially releasing fatty acyl groups with a low degree of unsaturation such as oleoyl (C18:1) and linoleoyl (C18:2) groups (PubMed:14998370, PubMed:23533611, PubMed:8300559). Hydrolyzes low-density lipoprotein (LDL) phospholipids releasing unsaturated fatty acids that drive macrophage polarization toward an M2 phenotype (By similarity). May act in an autocrine and paracrine manner. Contributes to lipid remodeling of cellular membranes at different subcellular locations and generation of lipid mediators involved in pathogen clearance. Cleaves sn-2 fatty acyl chains of cardiolipin, a major component of the inner membrane of mitochondria and bacterial membranes (PubMed:23533611). Promotes phagocytosis of bacteria in macrophages through production of lysophosphatidylethanolamines (PubMed:25725101). Displays bactericidal activity against Gram-positive bacteria by directly hydrolyzing phospholipids of the bacterial membrane (PubMed:11694541). Promotes phagocytosis and killing of ingested fungi likely through controlling phagosome-lysosome fusion and phagosome maturation (By similarity). Plays a role in biosynthesis of cysteinyl leukotrienes (CysLTs) in myeloid cells (PubMed:12124392, PubMed:12796497). In eosinophils, triggers perinuclear arachidonate release and LTC4 synthesis in a PLA2G4A-independent way (PubMed:12796497). In neutrophils, amplifies CysLTs biosynthesis initiated by PLA2G4A (PubMed:12124392). Promotes immune complex clearance in macrophages via stimulating synthesis of CysLTs, which act through CYSLTR1 to trigger phagocytosis (By similarity). May regulate antigen processing in antigen-presenting cells (By similarity). In pulmonary macrophages regulates IL33 production required for activation of group 2 innate lymphoid cells (By similarity). May play a role in the biosynthesis of N-acyl ethanolamines that regulate energy metabolism. Hydrolyzes N-acyl phosphatidylethanolamines to N-acyl lysophosphatidylethanolamines, which are further cleaved by a lysophospholipase D to release N-acyl ethanolamines (PubMed:14998370).
  Evidence for the pathway: experimental (PMID:12796497)
